TRNA modification in Paraburkholderia phymatum (strain DSM 17167 / CIP 108236 / LMG 21445 / STM815) (Burkholderia phymatum)

Class: tRNA modification

Member: tRNA-cytidine(32) 2-sulfurtransferase, gene ttcA (Bphy_2892), UniProt B2JIL8, EC 2.8.1.-
  cytidine(32) in tRNA + S-sulfanyl-L-cysteinyl-[cysteine desulfurase] + AH2 + ATP => 2-thiocytidine(32) in tRNA + L-cysteinyl-[cysteine desulfurase] + A + AMP + diphosphate + H(+) [RHEA:57048]
  Cofactors: Mg(2+), [4Fe-4S] cluster
  Location: Cytoplasm
  Evidence for the pathway: by sequence model
